MNXR111417: 3-hydroxy-5-oxohexanoyl-CoA:acetate CoA-transferase

Reaction: acetyl-CoA (MNXM1104266) + 4 H(+) (MNXM1) + (S)-3-hydroxy-5-oxohexanoate (MNXM5523) = acetate (MNXM26) + 3-hydroxy-5-oxohexanoyl-CoA (MNXM738113)
Mass and charge balanced.
EC numbers: 2.8.3.-; 2.8.3.8 (acetate CoA-transferase)

The same reaction in each source database:
- KEGG R07832 (3-hydroxy-5-oxohexanoyl-CoA:acetate CoA-transferase): 3-Hydroxy-5-oxohexanoate + Acetyl-CoA <=> 3-Hydroxy-5-oxohexanoyl-CoA + Acetate
- MetaCyc R8-RXN: 3-hydroxy-5-oxohexanoyl-CoA + acetate => 3-hydroxy-5-oxohexanoate + acetyl-CoA
- ModelSEED rxn07623 (3-hydroxy-5-oxohexanoyl-CoA:acetate CoA-transferase; R07832): Acetyl-CoA + 3-Hydroxy-5-oxohexanoate = Acetate + 3-Hydroxy-5-oxohexanoyl-CoA
